8-bromocyclic GMP
Homo sapiens, Comparative Toxicogenomics Database, MeSH C016276

8-bromocyclic GMP results in increased expression of protein:
- COX4I1, HMOX1, NDUFB8, UQCRC1 (PMID 24041027)
- DUSP10 (PMID 29165873)

8-bromocyclic GMP results in increased expression of mRNA:
- HMOX1, NRF1, PPARGC1A, TFAM (PMID 24041027)
- DUSP10 (PMID 29165873)

8-bromocyclic GMP results in decreased phosphorylation of protein:
- MAPK1, MAPK3, MYC (PMID 17828804)

8-bromocyclic GMP results in decreased expression of protein:
- VCAM1, VEGFA (PMID 17828804)

8-bromocyclic GMP results in increased phosphorylation of protein:
- TRPC6 (PMID 20177073)

Interactions in context:
- [8-bromocyclic GMP co-treated with PRKG1 protein co-treated with ARHGEF17 protein] results in increased activity of SRF protein (PMID 23195829)
- tin protoporphyrin IX inhibits the reaction [8-bromocyclic GMP results in increased expression of COX4I1 protein] (PMID 24041027)
- 8-bromocyclic GMP inhibits the reaction [cobaltous chloride results in increased expression of EDN1 mRNA] (PMID 29165873)
- 8-bromocyclic GMP inhibits the reaction [cobaltous chloride results in increased expression of EDN1 protein] (PMID 29165873)
- 8-bromocyclic GMP inhibits the reaction [cobaltous chloride results in increased expression of HIF1A mRNA] (PMID 29165873)
- 8-bromocyclic GMP inhibits the reaction [cobaltous chloride results in increased expression of HIF1A protein] (PMID 29165873)
- 8-bromocyclic GMP promotes the reaction [IL1B protein results in increased abundance of Nitrites] (PMID 8904084)
- Dipyridamole promotes the reaction [8-bromocyclic GMP promotes the reaction [IL1B protein results in increased abundance of Nitrites]] (PMID 8904084)
- tin protoporphyrin IX inhibits the reaction [8-bromocyclic GMP results in increased expression of NDUFB8 protein] (PMID 24041027)
- tin protoporphyrin IX inhibits the reaction [8-bromocyclic GMP results in increased expression of NRF1 mRNA] (PMID 24041027)
- tin protoporphyrin IX inhibits the reaction [8-bromocyclic GMP results in increased expression of PPARGC1A mRNA] (PMID 24041027)
- tin protoporphyrin IX inhibits the reaction [8-bromocyclic GMP results in increased expression of TFAM mRNA] (PMID 24041027)
- KT 5823 inhibits the reaction [8-bromocyclic GMP results in increased phosphorylation of TRPC6 protein] (PMID 20177073)
- tin protoporphyrin IX inhibits the reaction [8-bromocyclic GMP results in increased expression of UQCRC1 protein] (PMID 24041027)

Effects on cell and tissue processes:
- 8-bromocyclic GMP inhibits the reaction [6-anilino-5,8-quinolinedione results in increased apoptotic process], in Human Umbilical Vein Endothelial Cells (PMID 9738946)
- 8-bromocyclic GMP inhibits the reaction [FAS protein affects apoptotic process], in T-Lymphocyte Subsets, Cells, Cultured (PMID 9287328)
- 8-bromocyclic GMP results in decreased apoptotic process, in T-Lymphocyte Subsets, Cells, Cultured (PMID 9287328)
- 8-bromocyclic GMP inhibits the reaction [[Capsaicin results in increased activity of TRPV1 protein] which results in increased calcium ion import], in HEK293 Cells (PMID 30424709)
- 8-bromocyclic GMP inhibits the reaction [[N-(4-hydroxyphenyl)arachidonylamide results in increased activity of TRPV1 protein] which results in increased calcium ion import], in HEK293 Cells (PMID 30424709)
- 8-bromocyclic GMP results in decreased cell population proliferation, in Colon, Cell Line, Tumor (PMID 17828804)
- 8-bromocyclic GMP results in increased mitochondrion organization, in Hep G2 Cells (PMID 24041027)
- tin protoporphyrin IX inhibits the reaction [8-bromocyclic GMP results in increased mitochondrion organization], in Hep G2 Cells (PMID 24041027)
- 8-bromocyclic GMP inhibits the reaction [KNG1 protein modified form results in increased positive regulation of cytosolic calcium ion concentration], in HEK293 Cells (PMID 23054060)
- 8-bromocyclic GMP inhibits the reaction [Resveratrol results in increased positive regulation of endothelial cell apoptotic process], in Human Umbilical Vein Endothelial Cells (PMID 25550561)
- 8-bromocyclic GMP results in decreased positive regulation of endothelial cell apoptotic process, in Human Umbilical Vein Endothelial Cells (PMID 25550561)
- 8-bromocyclic GMP inhibits the reaction [KNG1 protein modified form results in increased positive regulation of membrane depolarization], in HEK293 Cells (PMID 23054060)
- 8-bromocyclic GMP results in increased positive regulation of membrane depolarization, in HEK293 Cells (PMID 23054060)
- 8-bromocyclic GMP inhibits the reaction [cobaltous chloride results in increased positive regulation of p38MAPK cascade], in Hybrid Cells, Endothelial Cells, Cell Line (PMID 29165873)
